Proposed model integrating multi‐omics data of FIIN‐2 highlights the regulatory network of downstream and involved signaling pathways
Integrative Multi‐Omics Approaches Reveal Selectivity Profiles and Molecular Mechanisms of FIIN‐2, a Covalent FGFR Inhibitor. Ying Fu, et al. Adv Sci (Weinh). 2025 Apr;12(14). PMC11984845, F8

The proposed model integrating multi‐omics data of FIIN‐2 highlights the regulatory network of downstream and involved signaling pathways. The proteins in the green ellipse are downregulated in phosphoproteomics, the proteins in the red ellipse are upregulated in phosphoproteomics, and the proteins in the white ellipse are not altered in phosphoproteomics. ABPP, activity‐based protein profiling; TF, transcription factor

Possible Homo sapiens genes, matched automatically to the figure's text: EGFR, FRS2, TSC1, TSC2, MTOR, STAT3, TF, HLA-DRB1, PIP4P2, BCL2L1, SERPINE1, ICAM1, EPHA2
